PhoJ, Dioxygenase (MITE MITE0000158; uniprot UPI00204975FE, genpept UPG58739.1)

Previously referenced retired MIBiG ID BGC0003093.

Reaction 1: dioxygenation. PhoJ is a dioxygenase involved in a ring-opening strategy to form monodictyphenone as in intermediate in phomoxanthone A biosynthesis
  Cc1cc(O)c2c(c1)C(O)c1cccc(O)c1C2=O => Cc1cc(O)c(C(=O)c2c(O)cccc2O)c(C(=O)O)c1 [intermediate]
  reaction SMARTS: [#6:1]-[c:2]1[c:5][c:8](-[#8:4])[c:15]2-[#6:18](=[O:14])-[c:19]3[c:16](-[#8:10])[c:11][c:7][c:12][c:17]3-[#6:13](-[#8:20])-[c:9]2[c:6]1>>[#6:1]-[c:2]1[c:5][c:8](-[#8:4])[c:15](-[#6:18](=[O:14])-[c:19]2[c:16](-[#8:10])[c:11][c:7][c:12][c:17]2-[#8])[c:9]([c:6]1)-[#6:13](-[#8:20])=[O]
  evidence: Heterologous expression; doi:10.1021/acs.orglett.2c01050

References: doi:10.1021/acs.orglett.2c01050